# (1R,2S)-Naphthalene 1,2-oxide <=> 2-Naphthol
KEGG reaction R07011

Equation:
(1R,2S)-Naphthalene 1,2-oxide <=> 2-Naphthol

Compounds:
2-Naphthol (C11713, C10H8O)
(1R,2S)-Naphthalene 1,2-oxide (C14786, C10H8O)

Substrate-product pairs:
2-Naphthol / (1R,2S)-Naphthalene 1,2-oxide (RC01744)

Pathways:
Metabolism of xenobiotics by cytochrome P450 (map00980)

Comment:
spontaneous
